photorespiration I

Organisms with evidence: Synechocystis sp. PCC 6803, Arabidopsis thaliana, Escherichia coli str. K-12 substr. MG1655, Hyphomicrobium methylovorum, Methylorubrum extorquens AM1, Saccharomyces cerevisiae, Homo sapiens, Mycoplasmoides pneumoniae M129, Sinorhizobium meliloti 1021, Gallus gallus
Source: MetaCyc

Reactions in order:
1. D-ribulose-1,5-bisphosphate + oxygen => 2-phosphoglycolate + 3-phospho-D-glycerate + 2 H+ (EC 1.13.11.-; RXN-961)
   enzyme: ribulose bisphosphate oxygenase [Synechocystis sp. PCC 6803], encoded by cbbS (slr0012) + cbbL (slr0009)
   enzyme: ribulose bisphosphate oxygenase [Arabidopsis thaliana], encoded by RBCL (AtCg00490) + RBCS-1A (At1g67090), RBCS-2B (At5g38420) + RBCL (AtCg00490), RBCS-1B (At5g38430) + RBCL (AtCg00490), RBCS-3B (At5g38410) + RBCL (AtCg00490)
2. H2O + 2-phosphoglycolate => glycolate + phosphate (EC 3.1.3.18; GPH-RXN)
   enzyme: phosphoglycolate phosphatase [Escherichia coli], encoded by gph (b3385); cofactors: Mg2+, chloride; located in cytosol
   enzyme: 2-phosphoglycerate phosphatase [Escherichia coli], encoded by phoA (b0383); located in periplasm (sensu Gram-negative Bacteria)
   enzyme: phosphoglycolate phosphatase [Arabidopsis thaliana], encoded by PGLP1B (At5g36790), PGLP2 (At5g47760), PGLP1A (At5g36700)
3. glycolate + oxygen => glyoxylate + hydrogen peroxide (EC 1.1.3.15; RXN-969)
   enzyme: glycolate oxidase [Arabidopsis thaliana], encoded by GLO1 (At3g14420)
4. L-serine + glyoxylate <=> hydroxypyruvate + glycine (EC 2.6.1.45; SERINE--GLYOXYLATE-AMINOTRANSFERASE-RXN)
   enzyme: L-serine:glyoxylate aminotransferase [Hyphomicrobium methylovorum], encoded by sgaA (O08374); cofactors: pyridoxal 5'-phosphate; inhibited by Hg2+, 3-chloro-L-alanine, iodoacetamide, D-cycloserine, Ag+, phenylhydrazine, p-chloromercuribenzoate, semicarbazide, hydroxylamine
   enzyme: serine-glyoxylate aminotransferase [Hyphomicrobium methylovorum], encoded by sgaA (O08374)
   enzyme: serine-glyoxylate aminotransferase [Methylobacterium extorquens], encoded by sgaA
5. H+ + hydroxypyruvate + NADH <=> (R)-glycerate + NAD+ (EC 1.1.1.29; GLYCERATE-DEHYDROGENASE-RXN)
   enzyme: hydroxypyruvate reductase [Arabidopsis thaliana], encoded by HPR1 (At1g68010); located in peroxisome
6. (R)-glycerate + ATP => H+ + 3-phospho-D-glycerate + ADP (EC 2.7.1.31; GLY3KIN-RXN)
   enzyme: D-glycerate 3-kinase [Arabidopsis thaliana], encoded by GLYK (At1g80380)
7. glyoxylate + L-glutamate <=> glycine + 2-oxoglutarate (EC 2.6.1.4; GLYCINE-AMINOTRANSFERASE-RXN)
   enzyme: glycine transaminase [Arabidopsis thaliana], encoded by AOAT1 (At1g23310), AOAT2 (At1g70580)
   enzyme: glyoxylate aminotransferase [Arabidopsis thaliana], encoded by AGT1 (At2g13360)
   follows step 3
8. L-serine + a tetrahydrofolate <=> glycine + a 5,10-methylenetetrahydrofolate + H2O (EC 2.1.2.1; GLYOHMETRANS-RXN)
   enzyme: serine hydroxymethyltransferase [Arabidopsis thaliana], encoded by SHM1 (At4g37930)
   enzyme: serine hydroxymethyltransferase [Saccharomyces cerevisiae], encoded by SHM2 (YLR058C), SHM1 (YBR263W)
   enzyme: 5,10-methylenetetrahydrofolate:glycine hydroxymethyltransferase, gene not recorded (protein serine hydroxymethyltransferase)
   enzyme: serine hydroxymethyltransferase, gene not recorded (protein serine hydroxymethyltransferase subunit); cofactors: a tetrahydrofolate; inhibited by glyoxylate, pyridoxal 5'-phosphate, Na+, K+, Ca2+
   enzyme: serine hydroxymethyltransferase [Homo sapiens], encoded by SHMT2 (P34897); located in mitochondrion
   enzyme: serine hydroxymethyltransferase [Mycoplasma pneumoniae], encoded by glyA (MPN_576); located in cytosol
   enzyme: serine hydroxymethyltransferase [Homo sapiens], encoded by SHMT1 (P34896); located in cytosol
   enzyme: serine hydroxymethyltransferase, gene not recorded
   enzyme: serine hydroxymethyltransferase [Hyphomicrobium methylovorum], encoded by glyA (P34895); cofactors: pyridoxal 5'-phosphate
   enzyme: 5,10-methylenetetrahydrofolate:glycine hydroxymethyltransferase [Escherichia coli], encoded by glyA (b2551); cofactors: pyridoxal 5'-phosphate; inhibited by methylmethanethiosulfonate, 5,5'-dithio-bis-2-nitrobenzoate, chloride (competitive), D-alanine; located in cytosol
   enzyme: serine hydroxymethyltransferase, gene not recorded; cofactors: pyridoxal 5'-phosphate; inhibited by pyridoxamine 5'-phosphate
   enzyme: serine hydroxymethyltransferase [Sinorhizobium meliloti], encoded by glyA1 (R01208); cofactors: pyridoxal 5'-phosphate
   enzyme: 5,10-methylenetetrahydrofolate:glycine hydroxymethyltransferase [Methylobacterium extorquens], encoded by glyA; located in cytosol
9. glycine + a tetrahydrofolate + NAD+ <=> a 5,10-methylenetetrahydrofolate + ammonium + CO2 + NADH (EC 1.4.1.27; GCVMULTI-RXN)
   enzyme: glycine decarboxylase [Arabidopsis thaliana], encoded by AT2G35370 (At2g35370), AT2G35120 (At2g35120)
   enzyme: glycine cleavage complex [Gallus gallus], encoded by GLDC (P15505) + AMT (P28337) + DLD (Q5ZM32)
   enzyme: glycine cleavage complex [Homo sapiens], encoded by GCSH (P23434) + AMT (P48728) + GLDC (P23378) + DLD (P09622)
   enzyme: gcv system [Escherichia coli], encoded by lpd (b0116) + gcvP (b2903) + gcvT (b2905); located in inner membrane (sensu Gram-negative Bacteria), cytosol
   enzyme: gcv system [Escherichia coli], encoded by gcvH
   enzyme: gcv system [Gallus gallus], encoded by GCSH
   follows step 7, 4

Genes (35): cbbS, cbbL, RBCL, RBCS-1A, RBCS-2B, RBCS-1B, RBCS-3B, gph, phoA, PGLP1B, PGLP2, PGLP1A, GLO1, sgaA, HPR1, GLYK, AOAT1, AGT1, AOAT2, SHM1, SHM2, SHMT2, glyA, SHMT1, glyA1, AT2G35370, GLDC, AMT, DLD, GCSH, lpd, gcvP, gcvT, AT2G35120, gcvH

Identifier: PWY-181
Synonyms: C2 photorespiratory carbon oxidation cycle; PCO cycle
Pathway class: Photorespiration; Photosynthesis
Linked pathways: glycolate -> glycolate and glyoxylate degradation II; hydrogen peroxide -> superoxide radicals degradation; 3-phospho-D-glycerate -> Calvin-Benson-Bassham cycle; D-ribulose-1,5-bisphosphate -> Calvin-Benson-Bassham cycle
Expected taxonomic range: Glaucocystophyceae; Haptophyceae; Rhizaria; stramenopiles; Cryptophyta; Euglenozoa; Rhodophyta; Viridiplantae
Key reactions: D-ribulose-1,5-bisphosphate cleaving dioxygenase; glycolate oxidase
